Pathway figure: Metabolic pathway of lipid accumulation in oleaginous microorganisms and related key enzymes
Paper: Growth kinetics, fatty acid composition and metabolic activity changes of Crypthecodinium cohnii under different nitrogen source and concentration. Waseem Safdar, et al. AMB Express. 2017;7:85. PMC5399014, Fig. 6
Possible Homo sapiens genes, matched automatically to the figure's text: G6PD, CS, FAS

Caption: Metabolic pathway of lipid accumulation in oleaginous microorganisms and related key enzymes. G6PD glucose-6-phosphate dehydrogenase, CS citrate synthase, NAD +-ICDH NAD dependent isocitrate dehydrogenase, NADP +-ICDH NADP dependent isocitrate dehydrogenase, ACL ATP-citrate lyase, ME malic enzyme, FAS fatty acid synthase, PPP pentose phosphate pathway, AMP adenosine monophosphate, IMP inosine monophosphate
